Complex: (ER)-localized multiprotein complex, Ig heavy chains associated
Species: Mus musculus
Database: CORUM
Description: Complex isolated in mouse lymphoma cell lines Ag8(8). The assembly of the chaperones with each other is not dependent on the presence of unassembled, unfolded heavy chains but rather that unassembled heavy chains may bind to this preformed ER chaperone network.
Functions: protein stabilization; protein folding; endoplasmic reticulum unfolded protein response; endoplasmic reticulum
Cell line: AG8 cell line
Purification: protein cross-linking with a bifunctional reagent;  pull down
Reference: PMID 12475965

Subunits (10):
- Cabp1 (calcium binding protein 1): Calcium-binding protein 1
- Dnajb11 (DnaJ heat shock protein family (Hsp40) member B11): DnaJ homolog subfamily B member 11 
- Hsp90b1 (heat shock protein 90, beta (Grp94), member 1): Endoplasmin
- Hspa5 (heat shock protein family A (Hsp70) member 5): 78 kDa glucose-regulated protein 
- Hyou1 (hypoxia up-regulated 1): Hypoxia up-regulated protein 1 
- P4hb (prolyl 4-hydroxylase, beta polypeptide): Protein disulfide-isomerase 
- Pdia4 (protein disulfide isomerase associated 4): Protein disulfide-isomerase A4 
- Ppib (peptidylprolyl isomerase B): Peptidyl-prolyl cis-trans isomerase B 
- Sdf2l1 (stromal cell-derived factor 2-like 1): Stromal cell-derived factor 2-like protein 1 
- Uggt1 (UDP-glucose glycoprotein glucosyltransferase 1): UDP-glucose:glycoprotein glucosyltransferase 1
